Text mining of the figure suggests these Homo sapiens genes: ACSL3, GOT1, JUN, ATF4, MYC, MAL, HMOX1, GCLC, GGT1

Caption: Oncogenic RAS drives multiple antioxidant programs by altering intracellular metabolism, such as by driving GSH and NADPH production via the TCA cycle, by generating NAPDH through an alternative glutamine metabolic pathway mediated by aspartate aminotransferase (GOT1), or potentially by generating NADPH via a fatty acid oxidation pathway mediated by acyl-coenzyme A (CoA) synthetase long-chain family member 3 (ACSL3). In addition, oncogenic RAS upregulates several key antioxidant proteins, including the light-chain subunit of the system xc− transporter (xCT), nuclear factor, erythroid 2-like 2 (NRF2), and gamma-glutamyltransferase 2 (GGT2).
Paper: The impact of oncogenic RAS on redox balance and implications for cancer development. Jonathan K. M. Lim, et al. Cell Death Dis. 2019 Dec;10(12):955. PMC6920345, F3
Pathway figure: The impact of oncogenic RAS on redox balance and implications for cancer development
